Polymorphisms and Gene-Gene Interaction in AGER/IL6 Pathway Might Be Associated with Diabetic Ischemic Heart Disease
Polymorphisms and Gene-Gene Interaction in AGER/IL6 Pathway Might Be Associated with Diabetic Ischemic Heart Disease. Kuo Liu, et al. J Pers Med. 2022 Mar;12(3):392. PMC8950247, F3

The gene network between AGER and IL6R. According to the gene network constructed by GeneMANIA, IL6R and AGER have physical interactions with each other.

Possible Homo sapiens genes, matched automatically to the figure's text: LMO4, ERAP1, JAK1, IL6ST, CNTF, AGER, PIAS1, HCK, SFTPB, PIAS3, ITGAM, HMGB1, PTPRE, IL6, RELA, NFKB1
